An enzyme

## Reactions in KEGG
Tetrathionate + H2O <=> Sulfate + Disulfanidesulfonate (R13686)

Name of this enzyme: tetrathionate hydrolase
EC 3.12.1.2
Also called: tetH (gene name)

## Orthologs
tetrathionate hydrolase (tetH, K27925)
